Reaction catalysed:
- (2E,6E)-farnesyl diphosphate = Delta(6)-protoilludene + diphosphate
Rhea reactions: (2E,6E)-farnesyl diphosphate = Delta(6)-protoilludene + diphosphate (RHEA:34695)
Cofactors recorded on its proteins: Mg(2+) (12), Mn(2+) (3), Ca(2+) (3), Ni(2+) (3), Co(2+) (3)
Pathways recorded on its proteins:
- Secondary metabolite biosynthesis (1)

Swiss-Prot proteins (12 in 8 organisms):
- Armillaria gallica (Bulbous honey fungus) (Armillaria bulbosa): PRO1 (P0DL13)
- Armillaria ostoyae (Armillaria root rot fungus): PRO1 (A0A284RNH4)
- Cyclocybe aegerita (Black poplar mushroom) (Agrocybe aegerita): Agr6 (A0A5Q0QN66), Agr7 (A0A5Q0QNH9)
- Dendrothele bispora (strain CBS 962.96): K435DRAFT_659367 (A0A4S8MAF3)
- Heterobasidion irregulare (strain TC 32-1): HETIRDRAFT_454193 (W4JX79)
- Hypholoma sublateritium (strain FD-334 SS-4): HYPSUDRAFT_138665 (A0A0D2L718)
- Postia placenta (strain ATCC 44394 / Madison 698-R) (Brown rot fungus) (Poria monticola): STS-18 (A0A348B790), STS-08 (A0A348B784)
- Stereum hirsutum (strain FP-91666) (White-rot fungus): STEHIDRAFT_73029 (P9WEW2), STEHIDRAFT_64702 (P9WEW1), STEHIDRAFT_25180 (P9WEW0)

This is EC 4.2.3.135, Delta(6)-protoilludene synthase.
Other names: 6-protoilludene synthase
Class: Lyases (EC 4.-.-.-) > Carbon-oxygen lyases (EC 4.2.-.-) > Acting on phosphates (EC 4.2.3.-)
Comments:
- Isolated from the fungus Armillaria gallica.
- Delta(6)-Protoilludene is the first step in the biosynthesis of the melleolides.
